rbpms2b (ZFIN:ZDB-GENE-040426-741)
Organism: Danio rerio
Type: Gene Ontology causal activity model

Annotated activities:
- rbpms2b has mRNA binding [direct assay: PMID 24496621]
- rbpms2b acts causally upstream of or within retinal ganglion cell axon guidance [genetic interaction: PMID 27974617]
- rbpms2b acts causally upstream of or within dendrite morphogenesis [genetic interaction: PMID 23785151]
- rbpms2b acts causally upstream of or within regulation of retinal ganglion cell axon guidance [genetic interaction: PMID 27974617]
- rbpms2b has protein binding; input buc [physical interaction: PMID 24496621]